Neuraminidase (gene NA, UniProt Q2VND0, HMDBP14272)

Organism: Influenza A virus (A/Memphis/18/1978(H3N2))
EC: 3.2.1.18
Specific function: Catalyzes the removal of terminal sialic acid residues from viral and cellular glycoconjugates. Cleaves off the terminal sialic acids on the glycosylated HA during virus budding to facilitate virus release. Additionally helps virus spread through the circulation by further removing sialic acids from the cell surface. These cleavages prevent self-aggregation and ensure the efficient spread of the progeny virus from cell to cell. Otherwise, infection would be limited to one round of replication. Described as a receptor-destroying enzyme because it cleaves a terminal sialic acid from the cellular receptors. May facilitate viral invasion of the upper airways by cleaving the sialic acid moieties on the mucin of the airway epithelial cells. Likely to plays a role in the budding process through its association with lipid rafts during intracellular transport. May additionally display a raft-association independent effect on budding. Plays a role in the determination of host range restriction on replication and virulence. Sialidase activity in late endosome/lysosome traffic seems to enhance virus replication.
Domains: Neur (PF00064)

Gene Ontology:
Biological process: carbohydrate metabolic process; viral budding from plasma membrane
Cellular component: virion membrane; integral to membrane; host cell plasma membrane
Molecular function: exo-alpha-(2->8)-sialidase activity; exo-alpha-(2->6)-sialidase activity; exo-alpha-(2->3)-sialidase activity; metal ion binding

References:
PMID 16192481, PMID 15567494, PMID 15744059